Adsorption of Follicular Dendritic Cell-secreted Protein (FDC-SP) onto Mineral Deposits (mouse)
GO-CAM causal activity model. Organism: Mus musculus.

Activities:
1. hydroxyapatite binding, enabled by Fdcsp [PMID 18806264]
   occurs in: extracellular matrix [PMID 18806264]; oral mucosa [PMID 18806264]
Other statements:
- Fdcsp (active in extracellular matrix (part of oral mucosa)) [PMID 18806264]

Gene products: Fdcsp